Relations of Homo sapiens RPSAP3 in Comparative Toxicogenomics Database, through Pathway Commons

RPSAP3 is affected by 17beta-estradiol [PMID 20823114]; 5-azacytidine [PMID 20823114]; bucladesine [PMID 20823114]; medroxyprogesterone acetate [PMID 20823114].